Reaction: NAD+ + 6-Hydroxyhexanoate <-> NADH + H+ + 6-Oxohexanoate (SABIO-RK)
Pathways: Caprolactam degradation; Degradation of aromatic compounds; Microbial metabolism in diverse environments
KEGG Reaction: R05283